4-Coumaroylshikimate (cpd01890) in ModelSEED biochemistry

formula C16H15O7, charge -1, mass 319.0; SMILES O=C(/C=C/c1ccc(O)cc1)O[C@@H]1CC(C(=O)[O-])=C[C@@H](O)[C@H]1O; InChIKey GVECSFFLZYNEBO-PDXJTRCTSA-M

Synonyms: (3R,4R,5R)-3,4-dihydroxy-5-[(2E)-3-(4-hydroxyphenyl)prop-2-enoyloxy]cyclohex-1-ene-1-carboxylate; 4-coumaroylshikimate anion; 4-coumaroylshikimate(1-); trans-5-O-(4-coumaroyl)shikimate; trans-(p-coumaroyl)-shikimate; trans-4-coumaroylshikimate; trans-5-O-(4-Coumaroyl)shikimate

KEGG C02947; MetaCyc CPD-412; ChEBI 57768

Formed in:
- 4-Coumaroyl-CoA + Shikimate <=> CoA + 4-Coumaroylshikimate (rxn01743, EC 2.3.1.133)
- 4-Coumaroylshikimate [inside] <=> 4-Coumaroylshikimate [outside] (rxn31903)
- Shikimate + 4-coumaroyl-CoA <=> CoA + 4-Coumaroylshikimate (rxn48734)
Consumed in:
- 4-Coumaroylshikimate => 5-O-Caffeoylshikimic acid (rxn04436, EC 1.14.13.36)
- NADPH + O2 + H+ + 4-Coumaroylshikimate => H2O + NADP + 5-O-Caffeoylshikimic acid (rxn07118, EC 1.14.13.36)
- NADPH + O2 + H+ + 4-Coumaroylshikimate => H2O + NADP + caffeoylshikimate (rxn23801, EC 1.14.13.36)
- NADPH + O2 + 4-Coumaroylshikimate => NADP + 5-O-Caffeoylshikimic acid (rxn30808)
- O2 + 4-Coumaroylshikimate + Reduced flavin <=> H2O + H+ + Flavin + caffeoylshikimate (rxn44848)